Model depicting the proposed effect of starvation on microRNA in cancer cells
A Repertoire of MicroRNAs Regulates Cancer Cell Starvation by Targeting Phospholipase D in a Feedback Loop That Operates Maximally in Cancer Cells. Kristen Fite, et al. Mol Cell Biol. 2016 Apr 1;36(7):1078-1089. PMC4800799, F7

Model depicting the proposed effect of starvation on microRNA in cancer cells. Initially, when placed under starvation conditions, cancer cells increase protein expression of the stress response protein PLD. The enzymatic product of PLD, PA, subsequently serves to signal miRNA gene expression, thereby regulating PLD protein translation in a negative-feedback pathway. The model compiles the repertoire of miRNAs that suppress PLD translation in response to an elevated PA level. The elevated PLD level results in a rise of the cellular PA level, therefore inducing expression of miRNAs that suppress PLD translation. PLD gene, protein, and activity are enhanced specifically in cancer cells under conditions of cellular stress frequently occurring at the tumor core, such as hypoxia, starvation, or overconfluence. This elevation of PLD activity results in an increased expression of multiple miRNAs in low-invasive tumor cells leading to feedback inhibition of PLD expression. However, high-invasive tumor cells lose the ability to induce these miRNAs, resulting in an uncontrolled PA level and the subsequent inhibition of apoptosis through the mTOR pathway.

Text mining of the figure suggests these Homo sapiens genes: PLD1, PLD2, PC, MIR182, MIR3619, MIR887
